MNXR137172: Glucan 1,3-beta-glucosidase

Reaction: D-glucose (MNXM1364061) + 1,3-beta-D-Glucan(n-1) (MNXM9539) = 1,3-beta-Glucan (MNXM90673) + H2O (WATER)
Not balanced or not checked.

The same reaction in each source database:
- ModelSEED rxn12867 (Glucan 1,3-beta-glucosidase; BGL2): H2O + 1,3-beta-Glucan = D-Glucose + 1,3-beta-D-Glucan(n-1)
